S-lactoylglutathione
Homo sapiens, Comparative Toxicogenomics Database, MeSH C013585

Effects on cell and tissue processes:
- [sodium arsenite affects amino acid metabolic process] which results in increased abundance of S-lactoylglutathione, in Hep G2 Cells (PMID 38734222)
- [bisphenol AF affects glutathione metabolic process] which results in increased abundance of S-lactoylglutathione, in Hep G2 Cells (PMID 37094511)
